Aldh3b2 (MGI:MGI:2147613)
Organism: Mus musculus
Type: Gene Ontology causal activity model

Annotated activities:
- Aldh3b2 has aldehyde dehydrogenase (NAD+) activity [direct assay: PMID 25286108]
- Aldh3b2 acts causally upstream of or within aldehyde metabolic process [curator inference: PMID 25286108]
Other statements:
- Aldh3b2 (located in lipid droplet) [direct assay: PMID 25286108]